MNXR198883: L-aspartate:NADP+ oxidoreductase (deaminating)

Reaction: L-aspartate + NADP(+) = Iminoaspartate + H(+) + NADPH
Mass and charge balanced.
Compounds:
- L-aspartate (MNXM1364497; chebi:29991), C4H6NO4, charge -1, SMILES [NH3+][C@@H](CC(=O)[O-])C(=O)[O-]
- NADP(+) (MNXM5; chebi:58349), C21H25N7O17P3, charge -3, SMILES NC(=O)C1=CC=C[N+]([C@@H]2O[C@H](COP(=O)([O-])OP(=O)([O-])OC[C@H]3O[C@@H](N4C=NC5=C4N=CN=C5N)[C@H](OP(=O)([O-])[O-])[C@@H]3O)[C@@H](O)[C@H]2O)=C1
- Iminoaspartate (MNXM1370457; seedM:cpd03470), C4H4NO4, charge -1, SMILES [NH3+]C(=CC(=O)[O-])C(=O)[O-]
- H(+) (MNXM1; mnx:PROTON), H, charge 1, SMILES [H+]
- NADPH (MNXM738702; chebi:57783), C21H26N7O17P3, charge -4, SMILES NC(=O)C1=CN([C@@H]2O[C@H](COP(=O)([O-])OP(=O)([O-])OC[C@H]3O[C@@H](N4C=NC5=C4N=CN=C5N)[C@H](OP(=O)([O-])[O-])[C@@H]3O)[C@@H](O)[C@H]2O)C=CC1
EC numbers: 1.4.1.21 (aspartate dehydrogenase)

The same reaction in each source database:
- ModelSEED rxn05117 (L-aspartate:NADP+ oxidoreductase (deaminating); R07407): NADP + L-Aspartate = NADPH + H+ + Iminoaspartate
